A compound

[Properties]
Formula: C19H30O2
Exact mass: 290.2246
Mol weight: 290.4403

[Reactions]
3-Oxo-Delta1-steroid + H2O <=> this compound (R12679, EC 1.17.99.11)
this compound + Acceptor <=> Steroid 1,3-dione + Reduced acceptor (R12680, EC 1.17.99.11)

The compound described above: 1-Hydroxy-3-oxo-steroid
KEGG compound C22327

[Comment]
Generic compound in reaction hierarchy
